Haao (MGI:MGI:1349444)
Organism: Mus musculus
Type: Gene Ontology causal activity model

Annotated activities:
- Haao has 3-hydroxyanthranilate 3,4-dioxygenase activity [PMID 1611505]